Pathway figure: Genetics of extreme human longevity to guide drug discovery for healthy ageing
Paper: Genetics of extreme human longevity to guide drug discovery for healthy ageing. Zhengdong D. Zhang, et al. Nat Metab. ;2(8):663-672. PMC7912776, F1
Candidate Homo sapiens genes, from OCR of the figure and alias matching: IGF1, LRP6, LRP5, INSR, IRS1, GRB2, GSK3B, PDK1, TSC2, TSC1, TBC1D7, RHEB

Caption: a, Interconnection among ageing pathways. Pathways are adapted from Kyoto Encyclopedia of Genes and Genomes (KEGG). Only key components of each pathway are shown. Arrows represent positive regulation, and bars represent negative regulation. b, Gene sharing among ageing pathways and longevity. Gene sets of these seven age-related pathways were collected from KEGG (as of 12 May, 2019) or MsigDB (v.6.2). Two pathways are connected if they share at least one gene. The size of the node and the width of the edge are proportional to the number of genes in the pathway and the number of shared genes between two pathways, respectively.
